TFAP2 (AP-2) family regulates transcription of other transcription factors

Organism: Homo sapiens
Source: Reactome R-HSA-8866906; GO: positive regulation of transcription by RNA polymerase II (GO:0045944)

Parent pathway: Transcriptional regulation by the AP-2 (TFAP2) family of transcription factors

Homodimers and possibly heterodimers of TFAP2A and TFAP2C, in complex with CITED2, stimulate transcription of the PITX2 gene, involved in left-right patterning and heart development (Bamforth et al. 2004, Li et al. 2012).
References, PMID: 15475956, 22735262

Steps in order:

Step 1. TFAP2A,TFAP2C homodimers:CITED2 binds PITX2 gene promoter
Homodimers of AP-2 transcription factor family members TFAP2A (AP-2 alpha) and TFAP2C (AP-2 gamma), in complex with CITED2, bind to the evolutionarily conserved AP-2 response elements in the promoter of the PITX2 gene (Bamforth et al. 2004, Li et al. 2012).
Inputs: PITX2 Gene + TFAP2A,TFAP2C homodimers:CITED2
Outputs: TFAP2A,TFAP2C homodimers:CITED2:PITX2 Gene
Compartment: nucleoplasm
Where:
  TFAP2A,TFAP2C homodimers:CITED2 = complex of AP-2 alpha, gamma, CITED2
  AP-2 alpha, gamma = any of TFAP2A homodimer, TFAP2C homodimer
  TFAP2A homodimer = complex of 2 TFAP2A
  TFAP2C homodimer = complex of 2 TFAP2C
  TFAP2A,TFAP2C homodimers:CITED2:PITX2 Gene = complex of PITX2 Gene, TFAP2A,TFAP2C homodimers:CITED2
References, PMID: 15475956, 22735262
Follows, from another pathway: TFAP2 homo- and heterodimers bind CITED and EP300/CREBBP (in Activation of the TFAP2 (AP-2) family of transcription factors)
Next: step 2

Step 2. PITX2 gene expression is stimulated by TFAP2A,TFAP2C homodimers:CITED2
The PITX2 gene encodes a homeobox transcription factor involved in left-right patterning and heart development. The PITX2 gene expression is stimulated by binding of the complex of CITED2 and TFAP2A or TFAP2C homodimers to the AP-2 response elements in the PITX2 promoter (Bamforth et al. 2004, Li et al. 2012).
Inputs: PITX2 Gene
Outputs: PITX2
Compartment: nucleoplasm
Activated by: TFAP2A,TFAP2C homodimers:CITED2:PITX2 Gene (active unit: TFAP2A,TFAP2C homodimers:CITED2)
References, PMID: 15475956, 22735262

Genes (4): CITED2, PITX2, TFAP2A, TFAP2C